Pathway figure: Ascorbic acid and prunasin, two candidate biomarkers for endodormancy release in almond flower buds identified by a nontargeted metabolomic study
Paper: Ascorbic acid and prunasin, two candidate biomarkers for endodormancy release in almond flower buds identified by a nontargeted metabolomic study. Jesús Guillamón Guillamón, et al. Hortic Res. 2020;7:203. PMC7705690, F3

Caption: A A heatmap showing the variation of violaxanthin, abscisic alcohol, and ABA across the 12 time points from endo- to ecodormancy in the flower buds of the extra-late Penta cultivar. Values represent the means of FC from three biological replicates. A dashed line marks the dormancy-release date. Asterisks show the metabolites whose variation meets the requirements for being considered significant. B A heatmap showing the variation of D-glucose, D-sorbitol, D-fructose-2-P, D-fructose-2,6-P2, and D-sorbitol-6-P across the eight time points from endo- to ecodormancy in the flower buds of the extra-early Desmayo Largueta cultivar. Values represent the means of FC from three biological replicates. Triangles mark the dormancy-release date. Asterisks show the metabolites whose variation meets the requirements for being considered significant
